VPS1 (SGD:S000001709)
GO-CAM causal activity model. Organism: Saccharomyces cerevisiae S288C.

Annotated activities:
- VPS1 has GTPase activity; part of membrane fission (part of retrograde transport, endosome to Golgi) [PMID 42477131]
- VPS1 has GTPase activity [PMID 8299420]
- VPS1 acts in peroxisome fission [PMID 18445678]
- VPS1 acts in protein targeting to vacuole [PMID 8299420]
- VPS1 acts in actin cytoskeleton organization [PMID 15265985]
- VPS1 acts in membrane tubulation [PMID 20841380]
- VPS1 acts in peroxisome organization [PMID 12707309]
- VPS1 acts in endocytosis [PMID 20841380]
- VPS1 acts in vacuolar transport [PMID 8299420]
- VPS1 acts in protein retention in Golgi apparatus [PMID 8649377]
Other statements:
- VPS1 (located in actin cortical patch) [PMID 20841380]
- VPS1 (located in cytosol) [PMID 26928762]
- VPS1 (located in fungal-type vacuole membrane) [PMID 15550248]
- VPS1 (located in late endosome) [PMID 23385815]
- VPS1 (located in mitochondrial outer membrane) [PMID 16407407]
- VPS1 (located in mitochondrion) [PMID 24769239]
- VPS1 (located in peroxisome) [PMID 16520372]